Equation: 10-deacetyl-1-deoxybaccatin III + reduced [NADPH--hemoprotein reductase] + O2 = 10-deacetylbaccatin III + oxidized [NADPH--hemoprotein reductase] + H2O + H(+)
Left side:
- 10-deacetyl-1-deoxybaccatin III: CHEBI:234005; formula C29H36O9, charge 0; SMILES CC(=O)O[C@@]12CO[C@@H]1C[C@H](O)[C@@]1(C)C(=O)[C@H](O)C3=C(C)[C@@H](O)C[C@@H]([C@@H](OC(=O)c4ccccc4)[C@H]21)C3(C)C
- reduced [NADPH--hemoprotein reductase]: GENERIC:11964; reactive part FMNH2 (CHEBI:57618)
- O2 [dioxygen]: CHEBI:15379; formula O2, charge 0; SMILES O=O
Right side:
- 10-deacetylbaccatin III: CHEBI:18193; formula C29H36O10, charge 0; SMILES CC(=O)O[C@@]12CO[C@@H]1C[C@H](O)[C@@]1(C)C(=O)[C@H](O)C3=C(C)[C@@H](O)C[C@@](O)([C@@H](OC(=O)c4ccccc4)[C@H]21)C3(C)C
- oxidized [NADPH--hemoprotein reductase]: GENERIC:11965; reactive part FMN (CHEBI:58210)
- H2O [water]: CHEBI:15377; formula H2O, charge 0; SMILES O
- H(+) [hydron]: CHEBI:15378; formula H, charge 1; SMILES [H+]
Reaction SMILES (left to right): [H][C@]12[C@H](OC(=O)C3=CC=CC=C3)[C@]3([H])C[C@H](O)C(C)=C([C@@H](O)C(=O)[C@]1(C)[C@@H](O)C[C@H]1OC[C@]12OC(C)=O)C3(C)C.CC1=C(C)C=C2C(=C1)NC1=C(NC(=O)NC1=O)N2C[C@H](O)[C@H](O)[C@H](O)COP(=O)([O-])[O-].O=O>>[H][C@]12[C@H](OC(=O)C3=CC=CC=C3)[C@]3(O)C[C@H](O)C(C)=C([C@@H](O)C(=O)[C@]1(C)[C@@H](O)C[C@H]1OC[C@]12OC(C)=O)C3(C)C.CC1=C(C)C=C2C(=C1)/N=C1/C(=O)[N-]C(=O)N=C1N2C[C@H](O)[C@H](O)[C@H](O)COP(=O)([O-])[O-].[H]O[H].[H+]
Status: preliminary, chemically balanced.

Enzymes curated in Swiss-Prot (1 proteins, 1 organisms):
- Taxus chinensis (Chinese yew) (Taxus wallichiana var. chinensis): T1bOH (A0A291FB18; physiological direction left-to-right; experimental; PMID:37897038)

Literature: PMID:37897038

Enzyme classification: EC 1.14.14.192, taxoid 1beta-hydroxylase
Cross-references: MetaCyc RXN-25113; KEGG R13494
Comment: Inferred from experimental evidence in RHEA:85251
Rhea entry RHEA:62280.
